# taprenepag
Type: synthetic organic

Targets:
- EP2 receptor [Ptger2] (agonist, full agonist; pIC50 8.3; rat; PMID 21376717)
- EP2 receptor [PTGER2] (agonist, full agonist; pIC50 8.0; human; PMID 21376717)